# type II pantothenate kinase
KEGG ortholog K09680
Symbol: PANK1_2_3, CAB1, coaW
EC: 2.7.1.33

Reactions catalysed
ATP + Pantetheine <=> ADP + Pantetheine 4'-phosphate (R02971)
ATP + Pantothenate <=> ADP + D-4'-Phosphopantothenate (R03018)
ATP + N-((R)-Pantothenoyl)-L-cysteine <=> ADP + (R)-4'-Phosphopantothenoyl-L-cysteine (R04391)

Pathways
Pantothenate and CoA biosynthesis (map00770)
Metabolic pathways (map01100)
Biosynthesis of cofactors (map01240)

Modules
Coenzyme A biosynthesis, pantothenate => CoA (M00120)

Diseases
Core neuroacanthocytosis syndromes (H00832)
Neurodegeneration with brain iron accumulation (H00833)
Pantothenate kinase-associated neurodegeneration (H02208)
HARP syndrome (H02209)

Functional classification
Enzymes > 2. Transferases > 2.7  Transferring phosphorus-containing groups > 2.7.1  Phosphotransferases with an alcohol group as acceptor > 2.7.1.33  pantothenate kinase

Genes in model organisms
Homo sapiens (human): PANK1, PANK4, PANK3, PANK2
Mus musculus (house mouse): Pank3, Pank2, Pank1
Drosophila melanogaster (fruit fly): fbl, CG5828
Caenorhabditis elegans (nematode): pnk-1
Saccharomyces cerevisiae (budding yeast): CAB1
Arabidopsis thaliana (thale cress): PANK1
Rattus norvegicus (rat): Pank1, Pank2, Pank3
Danio rerio (zebrafish): pank1a, pank1b, pank2
Schizosaccharomyces pombe (fission yeast): ptk1
Oryza sativa japonica (Japanese rice): 4340439

Cross-references
COG: COG5146
GO: 0004594

References
Tilton GB et al. Plant coenzyme A biosynthesis: characterization of two pantothenate kinases from Arabidopsis. Plant Mol Biol 61:629-42 (2006) doi:10.1007/s11103-006-0037-4
Olzhausen J et al. Genetic analysis of coenzyme A biosynthesis in the yeast Saccharomyces cerevisiae: identification of a conditional mutation in the pantothenate kinase gene CAB1. Curr Genet 55:163-73 (2009) doi:10.1007/s00294-009-0234-1
Hortnagel K et al. An isoform of hPANK2, deficient in pantothenate kinase-associated neurodegeneration, localizes to mitochondria. Hum Mol Genet 12:321-7 (2003) doi:10.1093/hmg/ddg026
